Med27 (MGI:MGI:1916225)
GO-CAM causal activity model. Organism: Mus musculus.

Annotated activities:
- Med27 acts causally upstream of or within regulation of transcription by RNA polymerase II [GO_REF:0000008]
- Med27 acts causally upstream of or within stem cell population maintenance (acts on population of epiblast cell) [PMID 20720539]
Other statements:
- Med27 (part of mediator complex) [PMID 20508642]
- Med27 (part of transcription regulator complex) [GO_REF:0000008]